Organism: Arabidopsis thaliana

Ligands in cell-cell communication lists:
1. AT3G45940: listed by PlantPhoneDB; from STRING
2. CHIA: listed by PlantPhoneDB; from interactome2.0
3. SERPIN1: listed by PlantPhoneDB; from STRING
4. XYL1 (Alpha-xylosidase 1): listed by PlantPhoneDB; from STRING

Receptor: AT3G13900